Organism: Homo sapiens
Source: HGNC, mainclass

Members (8):
1. ADH1A, ADH1B, ADH1C, ADH4, ADH5, ADH6, ADH7, ADHFE1

Category: Alcohol dehydrogenases